Reaction pattern (SMIRKS) and its reactant and product patterns
[#6:4]([H])([H])([H])-[#6:2](=[O:5])-[#6:3]([H])([H])-[$([#6;H2]-[#6;H2]-[#6;H2]-[#6;H2]-[#6;H3]),$([#6;H2]-[#6;H2]-[#6;H2]-[#6;H3]),$([#6;H2]-[#6;H2]-[#6;H3]),$([#6;H2]-[#6;H3]),$([#6;H2]-[#6;H2]-[#6;H2]-[#6;H2]-[#6;H2]-[#6;H2]-[#6;H2]-[#6;H2]-[#6;H2]-[#6;H2]-[#6;H3]),$([#6;H2]-[#6;H2]-[#6;H2]-[#6;H2]-[#6;H2]-[#6;H2]-[#6;H2]-[#6;H2]-[#6;H3]),$([#6;H2]-[#6;H2]-[#6;H2]-[#6;H2]-[#6;H2]-[#6;H2]-[#6;H2]-[#6;H3]),$([#6;H2]-[#6;H2]-[#6;H2]-[#6;H2]-[#6;H2]-[#6;H2]-[#6;H3]),$([#6;H2]-[#6;H2]-[#6;H2]-[#6;H2]-[#6;H2]-[#6;H3]):6]
[#6:4]([H])([H])([H])-[#6:2](=[O:5])-[#8]-[#6:3]([H])([H])-[$([#6;H2]-[#6;H2]-[#6;H2]-[#6;H2]-[#6;H3]),$([#6;H2]-[#6;H2]-[#6;H2]-[#6;H3]),$([#6;H2]-[#6;H2]-[#6;H3]),$([#6;H2]-[#6;H3]),$([#6;H2]-[#6;H2]-[#6;H2]-[#6;H2]-[#6;H2]-[#6;H2]-[#6;H2]-[#6;H2]-[#6;H2]-[#6;H2]-[#6;H3]),$([#6;H2]-[#6;H2]-[#6;H2]-[#6;H2]-[#6;H2]-[#6;H2]-[#6;H2]-[#6;H2]-[#6;H3]),$([#6;H2]-[#6;H2]-[#6;H2]-[#6;H2]-[#6;H2]-[#6;H2]-[#6;H2]-[#6;H3]),$([#6;H2]-[#6;H2]-[#6;H2]-[#6;H2]-[#6;H2]-[#6;H2]-[#6;H3]),$([#6;H2]-[#6;H2]-[#6;H2]-[#6;H2]-[#6;H2]-[#6;H3]):6]

Rule Acetophenone derivative + methyl Ketone > Acetylphenol derivative + Alkyl acetate: [#6:4]([H])([H])([H])-[#6:2](=[O:5])-[#6:3]([H])([H])-[$([#6;H2]-[#6;H2]-[#6;H2]-[#6;H2]-[#6;H3]),$([#6;H2]-[#6;H2]-[#6;H2]-[#6;H3]),$([#6;H2]-[#6;H2]-[#6;H3]),$([#6;H2]-[#6;H3]),$([#6;H2]-[#6;H2]-[#6;H2]-[#6;H2]-[#6;H2]-[#6;H2]-[#6;H2]-[#6;H2]-[#6;H2]-[#6;H2]-[#6;H3]),$([#6;H2]-[#6;H2]-[#6;H2]-[#6;H2]-[#6;H2]-[#6;H2]-[#6;H2]-[#6;H2]-[#6;H3]),$([#6;H2]-[#6;H2]-[#6;H2]-[#6;H2]-[#6;H2]-[#6;H2]-[#6;H2]-[#6;H3]),$([#6;H2]-[#6;H2]-[#6;H2]-[#6;H2]-[#6;H2]-[#6;H2]-[#6;H3]),$([#6;H2]-[#6;H2]-[#6;H2]-[#6;H2]-[#6;H2]-[#6;H3]):6]>>[#6:4]([H])([H])([H])-[#6:2](=[O:5])-[#8]-[#6:3]([H])([H])-[$([#6;H2]-[#6;H2]-[#6;H2]-[#6;H2]-[#6;H3]),$([#6;H2]-[#6;H2]-[#6;H2]-[#6;H3]),$([#6;H2]-[#6;H2]-[#6;H3]),$([#6;H2]-[#6;H3]),$([#6;H2]-[#6;H2]-[#6;H2]-[#6;H2]-[#6;H2]-[#6;H2]-[#6;H2]-[#6;H2]-[#6;H2]-[#6;H2]-[#6;H3]),$([#6;H2]-[#6;H2]-[#6;H2]-[#6;H2]-[#6;H2]-[#6;H2]-[#6;H2]-[#6;H2]-[#6;H3]),$([#6;H2]-[#6;H2]-[#6;H2]-[#6;H2]-[#6;H2]-[#6;H2]-[#6;H2]-[#6;H3]),$([#6;H2]-[#6;H2]-[#6;H2]-[#6;H2]-[#6;H2]-[#6;H2]-[#6;H3]),$([#6;H2]-[#6;H2]-[#6;H2]-[#6;H2]-[#6;H2]-[#6;H3]):6]